MNXR160353: Delta-6 desaturase (22:6(4Z,7Z,10Z,13Z,16Z,19Z)/18:3(6Z,9Z,12Z))(PC sn-2)

Reaction: Phosphatidylcholine(22:6(4Z,7Z,10Z,13Z,16Z,19Z)/18:2(9Z,12Z)) (MNXM1093814) + 2 NADH (MNXM10) + 2 Ferricytochrome b5 (MNXM726596) + O2 (MNXM735438) = Phosphatidylcholine(22:6(4Z,7Z,10Z,13Z,16Z,19Z)/18:3(6Z,9Z,12Z)) (MNXM1093816) + 2 Ferrocytochrome b5 (MNXM726614) + 2 NAD(+) (MNXM8) + 2 H2O (WATER)
Not balanced or not checked.

The same reaction in each source database:
- BiGG PCD6DS_DHA_GLNA_sn2_c (Delta-6 desaturase (22:6(4Z,7Z,10Z,13Z,16Z,19Z)/18:3(6Z,9Z,12Z))(PC sn-2)): 2 H2O H2O + 2 Nicotinamide adenine dinucleotide + 2 Ferrocytochrome b5 + Phosphatidylcholine(22:6(4Z,7Z,10Z,13Z,16Z,19Z)/18:3(6Z,9Z,12Z)) = 2 Nicotinamide adenine dinucleotide - reduced + O2 O2 + 2 Ferricytochrome b5 + Phosphatidylcholine(22:6(4Z,7Z,10Z,13Z,16Z,19Z)/18:2(9Z,12Z))
